TSHB: pathway-derived functional interactions
Reactome functional interaction network. Organism: Homo sapiens.

- TSHB acts on [activation] TPO.
- TSHB is acted on by [catalysis, same complex, shared input] GNAS, GNB1, GNG2.
- TSHB is acted on by [catalysis, shared input] ADORA2B.
- TSHB is acted on by [expression control] FOS, JUN.
- TSHB is functionally linked, without direction, to [same complex, shared input] CGA, TSHR.